# isobutyryl-CoA mutase
KEGG ortholog K11942
Symbol: icmF
EC: 5.4.99.13

[Functional classification]
KEGG Orthology (KO) > Not Included in Pathway or Brite > Unclassified: metabolism > Enzymes with EC numbers
Enzymes > 5. Isomerases > 5.4  Intramolecular transferases > 5.4.99  Transferring other groups > 5.4.99.13  isobutyryl-CoA mutase

[Cross-references]
COG: COG2185 COG1884 COG1703
GO: 0047727

[References]
Cracan V and Banerjee R. Novel coenzyme B12-dependent interconversion of isovaleryl-CoA and pivalyl-CoA. J Biol Chem 287:3723-32 (2012) doi:10.1074/jbc.M111.320051
